Organism: Homo sapiens
Source: scConnect, family

Members (7):
BACE1, BACE2, CTSD, CTSE, PGA5, PGC, REN

Category: A1: Pepsin